Regulon: IscR regulon
Organism: Ralstonia eutropha H16
Source: RegPrecise 3
Regulator type: Transcription factor
Regulation mode: repressor
Size: 9 genes in 1 operons
Method: comparative genomics reconstruction; positions are relative to the first gene's start codon
Biological process: Iron-sulfur cluster biogenesis
Effector: Iron-sulfur cluster redox state
Regulator family: Rrf2
Regulator locus tag: H16_A1157
Regulog: IscR - Ralstonia

Regulated operons:
- iscR-iscS-iscU-iscA-RSc1022-hscB-hscA-fdx-yhfJ. Sites: GTAGTTGACTGAATTAGTCGGGTAC at -80 (score 6.9); ATACTTGACGGAAACGATCAAGTAT at -51 (score 6.8). Genes: iscR (H16_A1157): Iron-sulfur cluster regulator IscR; iscS (H16_A1158): Cysteine desulfurase (EC 2.8.1.7), IscS subfamily; iscU (H16_A1159): Iron-sulfur cluster assembly scaffold protein IscU; iscA (H16_A1160): Iron binding protein IscA for iron-sulfur cluster assembly; RSc1022 (H16_A1161): hypothetical protein; hscB (H16_A1162): Chaperone protein HscB; hscA (H16_A1163): Chaperone protein HscA; fdx (H16_A1164): ferredoxin, 2Fe-2S type, ISC system; yhfJ (H16_A1165): putative Fe-S cluster assembly protein.
